Candidate Homo sapiens genes, from OCR of the figure and alias matching: OTC, SULT2A1, CP, SP1, NCOA3, ZNF148

Caption: FOLH1 Molecular network and metabolic pathway overlay. FOLH1 direct interrelationship with HDAC1 (light blue) and indirect relationships with SP1 and general HDACs (dark blue dotted squares) are detailed in this diagram as well as relationship with related pathway (Folate Polyglutamylation).
Paper: Profound changes in cerebrospinal fluid proteome and metabolic profile are associated with congenital hydrocephalus. Alicia Requena-Jimenez, et al. J Cereb Blood Flow Metab. 2021 Dec;41(12):3400-3414. PMC8669293, F6
Pathway figure: Profound changes in cerebrospinal fluid proteome and metabolic profile are associated with congenital hydrocephalus
